# HOXA7 (homeobox A7)

Organism: Homo sapiens
Source: TRRUST v2
Content: regulatory links found by sentence-based text mining and checked by hand

Activated targets (4):
- CDH1 (cadherin 1): PMID 11742062
- VIM (vimentin): PMID 11742062
- IVL (involucrin): PMID 11435435
- KRT10 (keratin 10): PMID 11435435

Targets, direction not stated (1):
- TERT (telomerase reverse transcriptase): PMID 20686504
